# 19-Hydroxy-8-O-methyltetrangulol <=> PD116740
KEGG reaction R06655

Equation
19-Hydroxy-8-O-methyltetrangulol <=> PD116740

Compounds
  19-Hydroxy-8-O-methyltetrangulol (C12400, C20H14O5)
  PD116740 (C12401, C20H16O7)

Substrate-product pairs
  19-Hydroxy-8-O-methyltetrangulol / PD116740 (RC01667)

Pathways
  Biosynthesis of type II polyketide products (map01057)
